Organism: Mus musculus

Receptors in cell-cell communication lists:
Ltb4r1: listed by MEBOCOST; metabolite receptor

Ligand: 20-Hydroxy-leukotriene B4